Organism: Aliivibrio fischeri (strain MJ11) (Vibrio fischeri)

Sub-pathway: L-valine from pyruvate
Step 2 of 4: Ketol-acid reductoisomerase (NADP(+)), gene ilvC (VFMJ11_2657), UniProt B5FCV4, EC 1.1.1.86
  (2R)-2,3-dihydroxy-3-methylbutanoate + NADP(+) = (2S)-2-acetolactate + NADPH + H(+) [RHEA:22068]
  (2R,3R)-2,3-dihydroxy-3-methylpentanoate + NADP(+) = (S)-2-ethyl-2-hydroxy-3-oxobutanoate + NADPH + H(+) [RHEA:13493]
  Cofactors: Mg(2+)
  Evidence for the pathway: by sequence model
Step 3 of 4: Dihydroxy-acid dehydratase, gene ilvD (VFMJ11_2694), UniProt B5FCY6, EC 4.2.1.9
  (2R)-2,3-dihydroxy-3-methylbutanoate => 3-methyl-2-oxobutanoate + H2O [RHEA:24809]
  (2R,3R)-2,3-dihydroxy-3-methylpentanoate => (S)-3-methyl-2-oxopentanoate + H2O [RHEA:27694]
  Cofactors: [2Fe-2S] cluster, Mg(2+)
  Function: Functions in the biosynthesis of branched-chain amino acids. Catalyzes the dehydration of (2R,3R)-2,3-dihydroxy-3-methylpentanoate (2,3-dihydroxy-3-methylvalerate) into 2-oxo-3-methylpentanoate (2-oxo-3-methylvalerate) and of (2R)-2,3-dihydroxy-3-methylbutanoate (2,3-dihydroxyisovalerate) into 2-oxo-3-methylbutanoate (2-oxoisovalerate), the penultimate precursor to L-isoleucine and L-valine, respectively.
  Evidence for the pathway: by sequence model

Pathway: L-valine biosynthesis (amino-acid biosynthesis) in Aliivibrio fischeri (strain MJ11) (Vibrio fischeri).
